microRNA: mmu-miR-31-5p
Species: Mus musculus
Database: miRTarBase
Content: experimentally tested microRNA to target interactions; genes are those of the organism named

Repressed targets with strong evidence (11):
- Dlx3 (distal-less homeobox 3): Reporter assay; PMID 20522784
- Hif1a (hypoxia inducible factor 1, alpha subunit): Western blot, Reporter assay, Luciferase reporter assay (site AGTTCTGGCCGACCTCTTGCCC, agttctggccgacctcttgccc); PMID 18500251
- Krt17 (keratin 17): Reporter assay; PMID 20522784
- Rhoa (ras homolog family member A): Microarray, qRT-PCR, Western blot; PMID 24004633
- Tgfb2 (transforming growth factor, beta 2): Luciferase reporter assay, Microarray, qRT-PCR, Western blot; PMID 25639665
- Fgf10 (fibroblast growth factor 10): Reporter assay; PMID 20522784
- Krt16 (keratin 16): Reporter assay; PMID 20522784
- Vav3 (vav guanine nucleotide exchange factor 3): 3RACE, Immunohistochemistry, Luciferase reporter assay, Microarray, Next Generation Sequencing (NGS), qRT-PCR; PMID 26663584
- Stk40 (serine/threonine kinase 40): 3RACE, Immunohistochemistry, Luciferase reporter assay, Microarray, Next Generation Sequencing (NGS), qRT-PCR; PMID 26663584
- Myd88 (myeloid differentiation primary response gene 88): Immunoblot, Immunohistochemistry, Luciferase reporter assay, Microarray, qRT-PCR; PMID 23166298
- Pdgfb (platelet derived growth factor subunit B): Western blot, Reporter assay, Luciferase reporter assay (site CCTAAATATGGCCAACTTGCCT, cctaaatatggccaacttgcct); PMID 18500251

Tested and not found to be a functional target (1):
- Fzd4 (frizzled class receptor 4): Luciferase reporter assay, Western blot; PMID 18500251

Weak evidence from HITS-CLIP, PMID 21258322 (2):
Cep72, Ttll1

Weak evidence from HITS-CLIP, PMID 23142080 (4):
Ikzf1, Tbc1d2, Myo10, Bicd1

Weak evidence from HITS-CLIP, PMID 23597149 (1):
Syn3

Weak evidence from HITS-CLIP, PMID 25083871 (2):
Klhl21 Dmd
